cypermethrin
Oryctolagus cuniculus, Comparative Toxicogenomics Database, MeSH C017160

Cypermethrin affects the activity of protein:
- GOT1 (PMID 12716053)

Interactions in context:
- Isoflavones inhibits the reaction [cypermethrin affects the activity of GOT1 protein] (PMID 12716053)
